hsa-miR-513c-5p
Homo sapiens, miRTarBase

Content: experimentally tested microRNA to target interactions; genes are those of the organism named

Repressed targets with strong evidence (3):
- BTG3 (BTG anti-proliferation factor 3): Luciferase reporter assay, qRT-PCR, Western blot; PMID 24252134
- DR1 (down-regulator of transcription 1): Luciferase reporter assay, qRT-PCR, Western blot; PMID 24252134
- GNG13 (G protein subunit gamma 13): Luciferase reporter assay, qRT-PCR, Western blot; PMID 24252134

Weak evidence from HITS-CLIP, PMID 19536157 (8):
EXTL3 FAM163A PGAP3 RIMBP2 RPL34 SPTSSA TRABD2A ZFP64

Weak evidence from HITS-CLIP, PMID 23313552 (5):
FKBP14, NUP210, PVR, SGTB, TMED10

Weak evidence from HITS-CLIP, PMID 23824327 (43):
ARHGEF39, PLA2G4E, ZBED1, EMCN, COQ7, SRP9, FEM1B, BBS5, NUS1, KLF8, TBC1D15, PDE4C, ELAVL4, BNC2, ZDHHC9, WDR91, WRN, GOSR1, RPL37, DEFB105B, RPL27A, PTGDR2, GJD3, RGS17, DEFB105A,
ASB16, G6PC1, CYCS, SPAST, DNAH10OS, SEPSECS, PLEKHA2, PROM1, EBNA1BP2, DRC2, CCDC121, ZSWIM1, TMEM92, SIM2, TRIB1, EMB, HOXB5, RAD51

Weak evidence from HITS-CLIP, PMID 27418678 (2):
RASSF9 TNFSF10

Weak evidence from PAR-CLIP, PMID 20371350 (7):
- CEBPB (CCAAT enhancer binding protein beta)
- DCAF17 (DDB1 and CUL4 associated factor 17)
- EFHC1 (EF-hand domain containing 1)
- PLEKHA1 (pleckstrin homology domain containing A1)
- TMPO (thymopoietin)
- PAPLN (papilin, proteoglycan like sulfated glycoprotein)
- SDE2 (spliceosome associated SDE2)

Weak evidence from PAR-CLIP, PMID 21572407 (9):
PPP1R15B, UBE2G1, ITGA2, MAPRE2, TNRC6A, ELAVL2, SLC6A8, TMEM161B, VPS37A

Weak evidence from PAR-CLIP, PMID 22012620 (12):
AHSA2P, PARP15, KIAA1549L, UCHL3, SUZ12, SULT1B1, LPP, COL19A1, GSS, RAD23B, MAGEL2, DNTTIP2

Weak evidence from PAR-CLIP, PMID 22100165 (1):
KCNH5

Weak evidence from PAR-CLIP, PMID 22291592 (2):
TECPR1, PHF12

Weak evidence from PAR-CLIP, PMID 23446348 (6):
ZNF223 PEX26 PRORP YTHDF3 SFTPB MSANTD4

Weak evidence from PAR-CLIP, PMID 23592263 (5):
- PPM1H (protein phosphatase, Mg2+/Mn2+ dependent 1H)
- HNRNPF (heterogeneous nuclear ribonucleoprotein F)
- PNRC1 (proline rich nuclear receptor coactivator 1)
- KLF10 (KLF transcription factor 10)
- CKS2 (CDC28 protein kinase regulatory subunit 2)

Weak evidence from PAR-CLIP, PMID 26701625 (2):
- MYC (MYC proto-oncogene, bHLH transcription factor)
- CCSER2 (coiled-coil serine rich protein 2)

Weak evidence from PAR-CLIP, PMID 27292025 (9):
C3 GMNN PPP2CA RNF44 ROPN1B STMP1 SUGT1 VWCE ZBTB39
